Type: synthetic organic

Targets:
acetyl-CoA acetyltransferase 1 [ACAT1] (inhibitor, inhibition, selective; pIC50 6.3; human; PMID 16820149)
acetyl-CoA acetyltransferase 2 [ACAT2] (inhibitor, inhibition; pIC50 3.9; human; PMID 16820149)

Ligand: K-604